Reaction: alpha-D-lyxopyranose (MNXM1368631) [side 1] = alpha-D-lyxopyranose (MNXM1368631) [side 2]
Mass and charge balanced. Transport between compartments.

The same reaction in each source database:
- ModelSEED: alpha-D-Lyxose [outside] = alpha-D-Lyxose [inside]
- ModelSEED: D-Lyxose [outside] = D-Lyxose [inside]

Names: TRANS-RXNAVI-26433.ce.brachyexp.CPD-227_CPD-227; TRANS-RXNAVI-26433.ce.brachyexp.LYXOSE_LYXOSE

Source identifiers: ModelSEED rxn29405, ModelSEED rxn29481
MetaNetX MNXR178740
